a disintegrin and metalloproteinase with thrombospondin motifs 1
KEGG ortholog K08617
Symbol: ADAMTS1
EC: 3.4.24.-

## Functional classification
KEGG Orthology (KO) > Brite Hierarchies > Protein families: metabolism > Peptidases and inhibitors
Peptidases and inhibitors > Metallo peptidases > Family M12: astacin/adamalysin family

## Genes in model organisms
Homo sapiens (human): ADAMTS1
Mus musculus (house mouse): Adamts1
Rattus norvegicus (rat): Adamts1
Danio rerio (zebrafish): adamts1

## References
Vazquez F et al. METH-1, a human ortholog of ADAMTS-1, and METH-2 are members of a new family of proteins with angio-inhibitory activity. J Biol Chem 274:23349-57 (1999) doi:10.1074/jbc.274.33.23349
